MNXR179044: TRANS-RXNAVI-27988.ce.brachyexp.DCMP_DCMP

Reaction: PMF (MNXM01) [side 1] + dCMP (MNXM266) [side 1] = PMF (MNXM01) [side 2] + dCMP (MNXM266) [side 2]
Mass and charge balanced. Transport between compartments.
Compounds:
- PMF (MNXM01; mnx:PMF), H, charge 1, SMILES [H+]
- dCMP (MNXM266; chebi:57566), C9H12N3O7P, charge -2, SMILES NC1=NC(=O)N([C@H]2C[C@H](O)[C@@H](COP(=O)([O-])[O-])O2)C=C1

The same reaction in each source database:
- ModelSEED rxn29859 (TRANS-RXNAVI-27988.ce.brachyexp.DCMP_DCMP): H+ [outside] + dCMP [outside] = H+ [inside] + dCMP [inside]
